RHEA:18165: biphenyl 2,3-dioxygenase

Enzyme classification: EC 1.14.12.18, biphenyl 2,3-dioxygenase
Equation: biphenyl + NADH + O2 + H(+) = (2R,3S)-3-phenylcyclohexa-3,5-diene-1,2-diol + NAD(+)
Participants:
- biphenyl: CHEBI:17097; formula C12H10, charge 0; SMILES c1ccc(-c2ccccc2)cc1
- NADH [NADH(2−)]: CHEBI:57945; formula C21H27N7O14P2, charge -2; SMILES NC(=O)C1=CN([C@@H]2O[C@H](COP(=O)([O-])OP(=O)([O-])OC[C@H]3O[C@@H](n4cnc5c(N)ncnc54)[C@H](O)[C@@H]3O)[C@@H](O)[C@H]2O)C=CC1
- O2 [dioxygen]: CHEBI:15379; formula O2, charge 0; SMILES O=O
- H(+) [hydron]: CHEBI:15378; formula H, charge 1; SMILES [H+]
- (2R,3S)-3-phenylcyclohexa-3,5-diene-1,2-diol [(1S,2R)-3-phenylcyclohexa-3,5-diene-1,2-diol]: CHEBI:32922; formula C12H12O2, charge 0; SMILES O[C@@H]1C(c2ccccc2)=CC=C[C@@H]1O
- NAD(+) [NAD(1−)]: CHEBI:57540; formula C21H26N7O14P2, charge -1; SMILES NC(=O)c1ccc[n+]([C@@H]2O[C@H](COP(=O)([O-])OP(=O)([O-])OC[C@H]3O[C@@H](n4cnc5c(N)ncnc54)[C@H](O)[C@@H]3O)[C@@H](O)[C@H]2O)c1
Reaction SMILES (left to right): C1=CC=C(C2=CC=CC=C2)C=C1.NC(=O)C1=CN([C@@H]2O[C@H](COP(=O)([O-])OP(=O)([O-])OC[C@H]3O[C@@H](N4C=NC5=C4N=CN=C5N)[C@H](O)[C@@H]3O)[C@@H](O)[C@H]2O)C=CC1.O=O.[H+]>>O[C@@H]1C(C2=CC=CC=C2)=CC=C[C@@H]1O.NC(=O)C1=CC=C[N+]([C@@H]2O[C@H](COP(=O)([O-])OP(=O)([O-])OC[C@H]3O[C@@H](N4C=NC5=C4N=CN=C5N)[C@H](O)[C@@H]3O)[C@@H](O)[C@H]2O)=C1
Status: approved, chemically balanced.
Gene Ontology function: GO:0018687 biphenyl 2,3-dioxygenase activity
Cross-references: MetaCyc 1.14.12.18-RXN; KEGG R05263

Enzymes curated in Swiss-Prot (9 proteins, 5 organisms):
- Rhodococcus jostii (strain RHA1): bphA1, Biphenyl 2,3-dioxygenase subunit alpha (Q53122; experimental; PMID:17420585); bphA2, Biphenyl 2,3-dioxygenase subunit beta (Q53123; experimental; PMID:17420585)
- Comamonas testosteroni (Pseudomonas testosteroni): bphA, Biphenyl dioxygenase subunit alpha (Q46372); bphE, Biphenyl dioxygenase subunit beta (Q46373)
- Metapseudomonas furukawaii (Pseudomonas furukawaii): bphA, Biphenyl dioxygenase subunit alpha (Q52028)
- Paraburkholderia xenovorans (strain LB400): bphA, Biphenyl dioxygenase subunit alpha (P37333); bphE, Biphenyl dioxygenase subunit beta (P37334)
- Pseudomonas sp. (strain KKS102): bphA1, Biphenyl dioxygenase subunit alpha (Q52438); bphA2, Biphenyl dioxygenase subunit beta (Q52439)

Literature: PMID:17420585, PMID:21073881, PMID:14529495
